Morn2 mouse PMID:38443933
Organism: Mus musculus
Type: Gene Ontology causal activity model
Gene products: Morn2

Activities in causal order:
1. activity of Morn2 [mutant phenotype: PMID 38443933]
   is causally upstream of or within single fertilization [mutant phenotype: PMID 38443933]

2. activity of Morn2 [mutant phenotype: PMID 38443933]
   is causally upstream of or within mitochondrion organization [mutant phenotype: PMID 38443933]

3. activity of Morn2 [mutant phenotype: PMID 38443933]
   is causally upstream of or within step 4 (energy reserve metabolic process) [mutant phenotype: PMID 38443933]

4. energy reserve metabolic process
   occurs in: mitochondrion [PMID 38443933]

5. activity of Morn2 [mutant phenotype: PMID 38443933]
   is causally upstream of or within sperm motility [mutant phenotype: PMID 38443933]

6. activity of Morn2 [mutant phenotype: PMID 38443933]
   is causally upstream of or within step 7 (cell morphogenesis) [mutant phenotype: PMID 38443933]

7. cell morphogenesis
   occurs in: sperm [PMID 38443933]

8. activity of Morn2 [mutant phenotype: PMID 38443933]
   is causally upstream of or within sperm mitochondrial sheath assembly [mutant phenotype: PMID 38443933]

9. activity of Morn2 [mutant phenotype: PMID 38443933]
   is causally upstream of or within step 10 (regulation of mitochondrial membrane potential) [mutant phenotype: PMID 38443933]

10. regulation of mitochondrial membrane potential
   occurs in: sperm [PMID 38443933]

11. activity of Morn2 [mutant phenotype: PMID 38443933]
   is causally upstream of or within step 12 (reactive oxygen species metabolic process) [mutant phenotype: PMID 38443933]

12. reactive oxygen species metabolic process
   occurs in: sperm [PMID 38443933]

13. activity of Morn2 [mutant phenotype: PMID 38443933]
   is causally upstream of or within step 14 (cellular respiration) [mutant phenotype: PMID 38443933]

14. cellular respiration
   occurs in: sperm [PMID 38443933]; mitochondrion [PMID 38443933]